Ubiquinone and other terpenoid-quinone biosynthesis in Acetobacter tropicalis
Subsystem of Ankrah2021 - Genome scale metabolic model of Drosophila gut microbe Acetobacter tropicalis (BioModels MODEL2002040004), a genome-scale metabolic model of Acetobacter tropicalis. It holds 1 reaction and 2 genes.

- 2-Demethylmenaquinol 8 + S-Adenosyl-L-methionine => S-Adenosyl-L-homocysteine + H+ + Menaquinol 8 in the cytoplasm. S-adenosylmethione:2-demthylmenaquinole methyltransferase (menaquinone 8) (EC 2.1.1.163, 1.6.5.2), encoded by AtDm6_3047 and AtDm6_3399.